Compound: Laudanosine
KEGG compound C09558

Properties
* Formula: C21H27NO4
* Exact mass: 357.1940
* Mol weight: 357.44

Classification
* Phytochemical compounds > Alkaloids > Alkaloids derived from tyrosine > Isoquinoline alkaloids

Cross-references
* CAS: 2688-77-9
* PubChem: 11749
* ChEBI: 6389
* KNApSAcK: C00001876 C00028454
* J-GLOBAL: J14.884I
